MNXR205362: reaction in the MetaNetX namespace

Reaction: (6Z,9Z,12Z)-octadecatrienoyl-CoA (MNXM1104071) + NADP(+) (MNXM5) + 2 H2O (WATER) = linoleoyl-CoA + H(+) (MNXM1) + O2 (MNXM735438) + NADPH (MNXM738702)
Mass and charge balanced.

The same reaction in each source database:
- VMH HMR_2368: O2 + h + Nicotinamide adenine dinucleotide phosphate - reduced + linoleic coenzyme A => 2 Water + Nicotinamide adenine dinucleotide phosphate + gamma-linolenoyl-CoA(4-)
